MNXR112928: hydrogen:NAD+, ferredoxin oxidoreductase

Reaction: NADH (MNXM10) + 2 a reduced ferredoxin [iron-sulfur] cluster (MNXM169) + 3 H(+) (MNXM1) = 2 H2 (MNXM1108018) + 2 an oxidized ferredoxin [iron-sulfur] cluster (MNXM178) + NAD(+) (MNXM8)
Mass and charge balanced.
Compounds:
- NADH (MNXM10; chebi:57945), C21H27N7O14P2, charge -2, SMILES NC(=O)C1=CN([C@@H]2O[C@H](COP(=O)([O-])OP(=O)([O-])OC[C@H]3O[C@@H](N4C=NC5=C4N=CN=C5N)[C@H](O)[C@@H]3O)[C@@H](O)[C@H]2O)C=CC1
- a reduced ferredoxin [iron-sulfur] cluster (MNXM169; metacycM:Reduced-ferredoxins), Fe2S2*8, charge 1, SMILES [*][*][Fe+2]1([*][*])[S-2][Fe+3]([*][*])([*][*])[S-2]1
- H(+) (MNXM1; mnx:PROTON), H, charge 1, SMILES [H+]
- H2 (MNXM1108018; chebi:18276), H2, charge 0, SMILES [H][H]
- an oxidized ferredoxin [iron-sulfur] cluster (MNXM178; metacycM:Oxidized-ferredoxins), Fe2S2*8, charge 2, SMILES [*][*][Fe+3]1([*][*])[S-2][Fe+3]([*][*])([*][*])[S-2]1
- NAD(+) (MNXM8; chebi:57540), C21H26N7O14P2, charge -1, SMILES NC(=O)C1=CC=C[N+]([C@@H]2O[C@H](COP(=O)([O-])OP(=O)([O-])OC[C@H]3O[C@@H](N4C=NC5=C4N=CN=C5N)[C@H](O)[C@@H]3O)[C@@H](O)[C@H]2O)=C1
EC numbers: 1.12.1.4 (hydrogenase (NAD(+), ferredoxin))

The same reaction in each source database:
- KEGG R09508 (hydrogen:NAD+, ferredoxin oxidoreductase): 2 Hydrogen + NAD+ + 2 Oxidized ferredoxin <=> 5 H+ + NADH + 2 Reduced ferredoxin
- MetaCyc RXN-12215: 2 H2 + NAD+ + 2 an oxidized ferredoxin [iron-sulfur] cluster <=> NADH + 2 a reduced ferredoxin [iron-sulfur] cluster + 3 H+
- ModelSEED rxn16350 (hydrogen:NAD+, ferredoxin oxidoreductase; R09508): NAD + 2 Oxidizedferredoxin + 2 H2 = NADH + 3 H+ + 2 Reducedferredoxin
